MNXR170772: phosphatidylglycerol--prolipoprotein diacylglyceryl transferase

Reaction: L-cysteinyl-[prolipoprotein] (MNXM1090936) + a 1,2-diacyl-sn-glycero-3-phospho-(1'-sn-glycerol) (MNXM1364377) = an S-1,2-diacyl-sn-glyceryl-L-cysteinyl-[prolipoprotein] (MNXM1090937) + sn-glycerol 1-phosphate (MNXM727062)
Not balanced or not checked.
Compounds:
- L-cysteinyl-[prolipoprotein] (MNXM1090936; rheaG:14679)
- a 1,2-diacyl-sn-glycero-3-phospho-(1'-sn-glycerol) (MNXM1364377; chebi:64716), C8H12O10P*2, charge -1, SMILES [*]C(=O)OC[C@H](COP(=O)([O-])OC[C@@H](O)CO)OC([*])=O
- an S-1,2-diacyl-sn-glyceryl-L-cysteinyl-[prolipoprotein] (MNXM1090937; rheaG:14680)
- sn-glycerol 1-phosphate (MNXM727062; chebi:57685), C3H7O6P, charge -2, SMILES O=P([O-])([O-])OC[C@@H](O)CO
EC numbers: 2.5.1.145 (phosphatidylglycerol--prolipoprotein diacylglyceryl transferase)

The same reaction in each source database:
- Rhea 56712: L-cysteinyl-[prolipoprotein] + a 1,2-diacyl-sn-glycero-3-phospho-(1'-sn-glycerol) = an S-1,2-diacyl-sn-glyceryl-L-cysteinyl-[prolipoprotein] + sn-glycerol 1-phosphate + H(+)
